Peptidoglycan biosynthesis in Legionella pneumophila (strain Lens)

Class: Cell wall biogenesis

Member: D-alanine--D-alanine ligase, gene ddl (lpl2535), UniProt Q5WTI9, EC 6.3.2.4
  2 D-alanine + ATP = D-alanyl-D-alanine + ADP + phosphate + H(+) [RHEA:11224]
  Cofactors: Mg(2+), Mn(2+)
  Location: Cytoplasm
  Evidence for the pathway: by sequence model
Member: Phospho-N-acetylmuramoyl-pentapeptide-transferase, gene mraY (lpl2540), UniProt Q5WTI4, EC 2.7.8.13
  UDP-N-acetyl-alpha-D-muramoyl-L-alanyl-gamma-D-glutamyl-meso-2,6-diaminopimeloyl-D-alanyl-D-alanine + di-trans,octa-cis-undecaprenyl phosphate = di-trans,octa-cis-undecaprenyl diphospho-N-acetyl-alpha-D-muramoyl-L-alanyl-D-glutamyl-meso-2,6-diaminopimeloyl-D-alanyl-D-alanine + UMP [RHEA:28386]
  Cofactors: Mg(2+)
  Location: Cell inner membrane; Multi-pass membrane protein
  Function: Catalyzes the initial step of the lipid cycle reactions in the biosynthesis of the cell wall peptidoglycan: transfers peptidoglycan precursor phospho-MurNAc-pentapeptide from UDP-MurNAc-pentapeptide onto the lipid carrier undecaprenyl phosphate, yielding undecaprenyl-pyrophosphoryl-MurNAc-pentapeptide, known as lipid I.
  Evidence for the pathway: by sequence model
Member: UDP-N-acetylglucosamine 1-carboxyvinyltransferase 1, gene murA1 (lpl0612), UniProt Q5WYX3, EC 2.5.1.7
  phosphoenolpyruvate + UDP-N-acetyl-alpha-D-glucosamine = UDP-N-acetyl-3-O-(1-carboxyvinyl)-alpha-D-glucosamine + phosphate [RHEA:18681]
  Location: Cytoplasm
  Function: Cell wall formation. Adds enolpyruvyl to UDP-N-acetylglucosamine.
  Evidence for the pathway: by sequence model
Member: UDP-N-acetylglucosamine 1-carboxyvinyltransferase 2, gene murA2 (lpl0878), UniProt Q5WY61, EC 2.5.1.7
  phosphoenolpyruvate + UDP-N-acetyl-alpha-D-glucosamine = UDP-N-acetyl-3-O-(1-carboxyvinyl)-alpha-D-glucosamine + phosphate [RHEA:18681]
  Location: Cytoplasm
  Evidence for the pathway: by sequence model
Member: UDP-N-acetylenolpyruvoylglucosamine reductase, gene murB (lpl2536), UniProt Q5WTI8, EC 1.3.1.98
  UDP-N-acetyl-alpha-D-muramate + NADP(+) = UDP-N-acetyl-3-O-(1-carboxyvinyl)-alpha-D-glucosamine + NADPH + H(+) [RHEA:12248]
  Cofactors: FAD
  Location: Cytoplasm
  Function: Cell wall formation.
  Evidence for the pathway: by sequence model
Member: UDP-N-acetylmuramate--L-alanine ligase, gene murC (lpl2537), UniProt Q5WTI7, EC 6.3.2.8
  UDP-N-acetyl-alpha-D-muramate + L-alanine + ATP = UDP-N-acetyl-alpha-D-muramoyl-L-alanine + ADP + phosphate + H(+) [RHEA:23372]
  Location: Cytoplasm
  Function: Cell wall formation.
  Evidence for the pathway: by sequence model
Member: UDP-N-acetylmuramoylalanine--D-glutamate ligase, gene murD (lpl2539), UniProt Q5WTI5, EC 6.3.2.9
  UDP-N-acetyl-alpha-D-muramoyl-L-alanine + D-glutamate + ATP = UDP-N-acetyl-alpha-D-muramoyl-L-alanyl-D-glutamate + ADP + phosphate + H(+) [RHEA:16429]
  Location: Cytoplasm
  Function: Cell wall formation. Catalyzes the addition of glutamate to the nucleotide precursor UDP-N-acetylmuramoyl-L-alanine (UMA).
  Evidence for the pathway: by sequence model
Member: UDP-N-acetylglucosamine--N-acetylmuramyl-(pentapeptide) pyrophosphoryl-undecaprenol N-acetylglucosamine transferase, gene murG (lpl0841), UniProt Q5WY98, EC 2.4.1.227
  di-trans,octa-cis-undecaprenyl diphospho-N-acetyl-alpha-D-muramoyl-L-alanyl-D-glutamyl-meso-2,6-diaminopimeloyl-D-alanyl-D-alanine + UDP-N-acetyl-alpha-D-glucosamine = di-trans,octa-cis-undecaprenyl diphospho-[N-acetyl-alpha-D-glucosaminyl-(1->4)]-N-acetyl-alpha-D-muramoyl-L-alanyl-D-glutamyl-meso-2,6-diaminopimeloyl-D-alanyl-D-alanine + UDP + H(+) [RHEA:31227]
  Location: Cell inner membrane; Peripheral membrane protein; Cytoplasmic side
  Evidence for the pathway: by sequence model
